Organism: Arabidopsis thaliana
Source: AGRIS AtRegNet

Targets (2):
- PHV (AT1G30490), Homeobox-leucine zipper family protein / lipid-binding START domain-containing protein: direct, Taylor-Teeples et al. 2014, PMID 25533953
- PHB (AT2G34710), Homeobox-leucine zipper family protein / lipid-binding START domain-containing protein: direct, Taylor-Teeples et al. 2014, PMID 25533953

Regulon: SOL1 regulon
Regulator gene: AT3G22760, Tesmin/TSO1-like CXC domain-containing protein
